MNXR151334: reaction in the MetaNetX namespace

Reaction: isopimarate + an oxidized flavin + H2O = a reduced flavin + isopimara-7,15-dienal + O2
Not balanced or not checked.
Compounds:
- isopimarate (MNXM1371975; metacycM:CPD-8729), C20H29O2, charge -1, SMILES C=C[C@@]1(C)CC[C@H]2C(=CCC3[C@](C)(C(=O)[O-])CCC[C@@]32C)C1
- an oxidized flavin (MNXM729100; chebi:60531), C12H8N4O2*, charge -1, SMILES [*]N1C2=CC(C)=C(C)C=C2N=C2C(=O)[N-]C(=O)N=C21
- H2O (WATER; mnx:WATER), H2O, charge 0, SMILES [H]O[H]
- a reduced flavin (MNXM728238; chebi:62787), C12H11N4O2*, charge 0, SMILES [*]N1C2=CC(C)=C(C)C=C2NC2=C1NC(=O)NC2=O
- isopimara-7,15-dienal (MNXM734844; chebi:52485), C20H30O, charge 0, SMILES C=C[C@@]1(C)CC[C@H]2C(=CC[C@@H]3[C@]2(C)CCC[C@@]3(C)C=O)C1
- O2 (MNXM735438; chebi:15379), O2, charge 0, SMILES O=O

The same reaction in each source database:
- MetaCyc RXN-8538: isopimara-7,15-dienal + a reduced [NADPH-hemoprotein reductase] + dioxygen => isopimarate + an oxidized [NADPH-hemoprotein reductase] + H2O + H+
